Reaction: UDP (MNXM1102128) + N-acetyl-beta-D-glucosaminyl-1,2-alpha-D-mannosyl-1,6-(N-acetyl-beta-D-glucosaminyl-1,2-alpha-D-mannosyl-1,3)-beta-D-mannosyl group (MNXM63456) = UDP-N-acetyl-alpha-D-glucosamine (MNXM1104529) + alpha-D-Mannosyl-1,6-(N-acetyl-beta-D-glucosaminyl-1,2-alpha-D- mannosyl-1,3)-beta-D-mannosyl-R (MNXM735677)
Not balanced or not checked.
Compounds:
- UDP (MNXM1102128; chebi:58223), C9H11N2O12P2, charge -3, SMILES O=C1C=CN([C@@H]2O[C@H](COP(=O)([O-])OP(=O)([O-])[O-])[C@@H](O)[C@H]2O)C(=O)N1
- N-acetyl-beta-D-glucosaminyl-1,2-alpha-D-mannosyl-1,6-(N-acetyl-beta-D-glucosaminyl-1,2-alpha-D-mannosyl-1,3)-beta-D-mannosyl group (MNXM63456; chebi:32890), C34H57N2O25*, charge 0, SMILES [*][C@@H]1O[C@H](CO[C@H]2O[C@H](CO)[C@@H](O)[C@H](O)[C@@H]2O[C@@H]2O[C@H](CO)[C@@H](O)[C@H](O)[C@H]2NC(C)=O)[C@@H](O)[C@H](O[C@H]2O[C@H](CO)[C@@H](O)[C@H](O)[C@@H]2O[C@@H]2O[C@H](CO)[C@@H](O)[C@H](O)[C@H]2NC(C)=O)[C@@H]1O
- UDP-N-acetyl-alpha-D-glucosamine (MNXM1104529; chebi:57705), C17H25N3O17P2, charge -2, SMILES CC(=O)N[C@H]1[C@@H](OP(=O)([O-])OP(=O)([O-])OC[C@H]2O[C@@H](N3C=CC(=O)NC3=O)[C@H](O)[C@@H]2O)O[C@H](CO)[C@@H](O)[C@@H]1O
- alpha-D-Mannosyl-1,6-(N-acetyl-beta-D-glucosaminyl-1,2-alpha-D- mannosyl-1,3)-beta-D-mannosyl-R (MNXM735677; seedM:cpd02990), C26H44NO21*, charge 0, SMILES [*]O[C@@H]1O[C@H](CO[C@H]2O[C@H](CO)[C@@H](O)[C@H](O)[C@@H]2O)[C@@H](O)[C@H](O[C@H]2O[C@H](CO)[C@@H](O)[C@H](O)[C@@H]2O[C@@H]2O[C@H](CO)[C@@H](O)[C@H](O)[C@H]2NC(C)=O)[C@@H]1O

The same reaction in each source database:
- ModelSEED: UDP-N-acetylglucosamine + alpha-D-Mannosyl-1,6-(N-acetyl-beta-D-glucosaminyl-1,2-alpha-D- mannosyl-1,3)-beta-D-mannosyl-R = UDP + N-Acetyl-beta-D-glucosaminyl-1,2-alpha-D-mannosyl-1,6-(N-acetyl- beta-D-glucosaminyl-1,2-alpha-D-mannosyl-1,3)-beta-D-mannosyl-R

Names: UDP-N-acetyl-D-glucosamine:glycoprotein (N-acetyl-D-glucosamine to alpha-D-mannosyl-1,6-(R1)-beta-D-mannosyl-R2) beta-1,2-N-acetyl-D-glucosaminyltransferase; R04653; UDP-N-acetyl-D-glucosamine:glycoprotein (N-acetyl-D-glucosamine to; alpha-D-mannosyl-1,6-(R1)-beta-D-mannosyl-R2); beta-1,2-N-acetyl-D-glucosaminyltransferase; alpha-1,6-mannosyl-glycoprotein 2-beta-N-acetylglucosaminyltransferase
EC numbers: 2.4.1.143 (alpha-1,6-mannosyl-glycoprotein 2-beta-N-acetylglucosaminyltransferase)
Source identifiers: ModelSEED rxn03178
MetaNetX MNXR148885
